# SLC22A2 inhibitor
KEGG drug group DG02863

Class:
Transporter inhibitor

Members:
Ranitidine
D00422  Ranitidine (USAN/INN)
D00673  Ranitidine hydrochloride (JP19/USP)  <US>
D05699  Ranitidine bismuth citrate (USAN)
D00318  Famotidine (JP19/USP/INN)  <JP/US>
D00285  Co-Trimoxazole (BAN)  <JP/US>
Dolutegravir
D10066  Dolutegravir (USAN)
D10113  Dolutegravir sodium (JAN/USAN)  <JP/US>
D10600  Dolutegravir, abacavir and lamivudine  <JP/US>
D11282  Dolutegravir sodium and rilpivirine hydrochloride  <JP/US>
D09731  Crizotinib (JAN/USAN/INN)  <JP/US>
D10927  Erdafitinib (JAN/USAN/INN)  <JP/US>
D06407  Vandetanib (JAN/USAN/INN)  <JP/US>
D11371  Capivasertib (JAN/USAN)  <JP/US>
Cetirizine
D07662  Cetirizine (INN)
D00664  Cetirizine hydrochloride (JP19/USP)  <JP/US>
Isavuconazonium
D10644  Isavuconazonium (USAN)
D10643  Isavuconazonium sulfate (JAN/USAN)  <JP/US>
